gamma-Tocotrienol (cpd09854) in ModelSEED biochemistry

formula C28H42O2, charge 0, mass 410.0; SMILES CC(C)=CCC/C(C)=C/CC/C(C)=C/CC[C@]1(C)CCc2cc(O)c(C)c(C)c2O1; InChIKey OTXNTMVVOOBZCV-WAZJVIJMSA-N

Synonyms: (2R)-2,7,8-trimethyl-2-[(3E,7E)-4,8,12-trimethyltrideca-3,7,11-trien-1-yl]-3,4-dihydro-2H-1-benzopyran-6-ol; (2R)-2,7,8-trimethyl-2-[(3E,7E)-4,8,12-trimethyltrideca-3,7,11-trien-1-yl]-3,4-dihydro-2H-chromen-6-ol

KEGG C14155; MetaCyc CPD-15838; ChEBI 33277

Formed in:
- 6-Geranylgeranyl-2,3-dimethylbenzene-1,4-diol => gamma-Tocotrienol (rxn40372)
Consumed in:
- S-Adenosyl-L-methionine + gamma-Tocotrienol <=> S-Adenosyl-homocysteine + H+ + alpha-Tocotrienol (rxn40276)